TSPAN11 (Homo sapiens): relations recorded in Comparative Toxicogenomics Database
Gene-to-gene relations here were derived automatically, often by joining two papers through a shared chemical. They need not mean that one gene acts on the other.

TSPAN11 has its expression controlled by NOG [PMID 27188386].
TSPAN11 is affected by 17beta-estradiol [PMID 20660070]; Aflatoxin B2 alpha [PMID 30157460]; CGP 52608 [PMID 28238834]; N(alpha)-methyl-L-tryptophan [PMID 31054353]; S-(1,2-dichlorovinyl)-L-cysteine [PMID 35811015]; aflatoxin B1 [PMID 30157460]; benzo[a]pyrene [PMID 27901495, 30157460]; bisphenol A [PMID 31601247]; carbamazepine [PMID 25979313]; dexamethasone [PMID 25047013]; dorsomorphin [PMID 27188386]; doxorubicin [PMID 29803840, 30031762]; lipopolysaccharide [PMID 35811015]; nickel atom [PMID 24768652, 25583101]; paracetamol [PMID 26690555]; perfluorooctanoic acid [PMID 36326898]; progesterone [PMID 20660070]; silicon dioxide [PMID 25895662]; sunitinib [PMID 31533062]; trichostatin A [PMID 24935251]; valproic acid [PMID 23179753, 24383497, 25979313, 26272509, 27188386, 28001369].
TSPAN11 is in a complex with RORA.